MNXR197592: UDP-alpha-D-glucose:pelargonidin-3-O-beta-D-sambubioside 5-O-glucosyltransferase

Reaction: UDP (MNXM1102128) + Pelargonidin 5-O-beta-D-glucoside 3-O-beta-D-sambubioside (MNXM1368956) + H(+) (MNXM1) = UDP-alpha-D-glucose (MNXM1364019) + pelargonidin 3-O-beta-D-sambubioside (MNXM1368842)
Mass and charge balanced.
EC numbers: 2.4.1.295 (anthocyanin 3-O-sambubioside 5-O-glucosyltransferase)

The same reaction in each source database:
- KEGG R10293 (UDP-alpha-D-glucose:pelargonidin-3-O-beta-D-sambubioside 5-O-glucosyltransferase): Pelargonidin 3-O-beta-D-sambubioside + UDP-glucose <=> Pelargonidin 5-O-beta-D-glucoside 3-O-beta-D-sambubioside + UDP
- MetaCyc RXN-16779: UDP-alpha-D-glucose + pelargonidin 3-O-beta-D-sambubioside => pelargonidin 5-O-beta-D-glucoside 3-O-beta-D-sambubioside + UDP
